Pathway: Asthma
KEGG reference pathway map05310
Class: Human Diseases > Immune disease

Asthma is a complex syndrome with many clinical phenotypes in both adults and children. Its major characteristics include a variable degree of airflow obstruction, bronchial hyperresponsiveness, and airway inflammation. Inhaled allergens encounter antigen presenting cells (APC) that line the airway. Upon recognition of the antigen and activation by APC, naive T cells differentiate into TH2 cells. Activated TH2 stimulate the formation of IgE by B cells. IgE molecules bind to IgE receptors located on mast cells. The crosslinking of mast-cell-bound IgE by allergens leads to the release of biologically active mediators (histamine, leukotrienes) by means of degranulation and, so, to the immediate symptoms of allergy. Mast cells also release chemotactic factors that contribute to the recruitment of inflammatory cells, particularly eosinophils, whose proliferation and differentiation from bone marrow progenitors is promoted by IL-5. The activation of eosinophils leads to release of toxic granules and oxygen free radicals that lead to tissue damage and promote the development of chronic inflammation.

Interactions and regulation
- MHC2 activates TRAV/TRBV.
- TNFSF5 activates TNFRSF5.
- IGH binds FCER1A/MS4A2/FCER1G.

Orthologs on the map
- tumor necrosis factor superfamily, member 2 (TNF, TNFA, K03156): human TNF
- tumor necrosis factor receptor superfamily member 5 (TNFRSF5, CD40, K03160): human CD40
- tumor necrosis factor ligand superfamily member 5 (TNFSF5, CD40L, K03161): human CD40LG
- interleukin 3 (IL3, K04736): human IL3
- interleukin 5 (IL5, K05428): human IL5
- interleukin 4 (IL4, K05430): human IL4
- interleukin 9 (IL9, K05432): human IL9
- interleukin 13 (IL13, K05435): human IL13
- interleukin 10 (IL10, CSIF, K05443): human IL10
- MHC class II antigen (MHC2, K06752): human 100507709, 100507714, 100509457, 101060835, HLA-DMA, HLA-DMB, HLA-DOA, HLA-DOB, HLA-DPA1, HLA-DPB1, HLA-DQA1, HLA-DQA2, HLA-DQB1, HLA-DQB2, HLA-DRA, HLA-DRB1, HLA-DRB3, HLA-DRB4, HLA-DRB5
- immunoglobulin heavy chain (IGH, K06856): human IGH
- high affinity immunoglobulin epsilon receptor subunit gamma (FCER1G, K07983): human FCER1G
- high affinity immunoglobulin epsilon receptor subunit alpha (FCER1A, K08089): human FCER1A
- high affinity immunoglobulin epsilon receptor subunit beta (MS4A2, FCER1B, K08090): human MS4A2
- T cell receptor alpha chain V region (TRAV, K10784)
- T-cell receptor beta chain V region (TRBV, K10785)
- bone marrow proteoglycan (PRG2, MBP, K10786): human PRG2
- eosinophil cationic protein (RNASE3, ECP, K10787) [EC 3.1.27.-]: human RNASE3
- eosinophil peroxidase (EPX, EPO, K10788) [EC 1.11.1.7]: human EPX
- C-C motif chemokine 11 (CCL11, K16597): human CCL11

Compounds
- Histamine (C00388)
- Prostaglandin D2 (C00696)
- Leukotriene C4 (C02166)
- 2-Acetyl-1-alkyl-sn-glycero-3-phosphocholine (C04598)
- Leukotriene D4 (C05951)

Diseases
- Asthma (H00079)

Related pathways
- Cytokine-cytokine receptor interaction (map04060)
- Cell adhesion molecules (map04514)
- Antigen processing and presentation (map04612)
- JAK-STAT signaling pathway (map04630)
- T cell receptor signaling pathway (map04660)
- B cell receptor signaling pathway (map04662)
- Fc epsilon RI signaling pathway (map04664)

References
- Busse WW and Lemanske RF Jr. Asthma. N Engl J Med 344:350-62 (2001) doi:10.1056/NEJM200102013440507
- Renauld JC. New insights into the role of cytokines in asthma. J Clin Pathol 54:577-89 (2001) doi:10.1136/jcp.54.8.577
- Romagnani S. The role of lymphocytes in allergic disease. J Allergy Clin Immunol 105:399-408 (2000) doi:10.1067/mai.2000.104575
- Averbeck M et al. Immunologic principles of allergic disease. J Dtsch Dermatol Ges 5:1015-28 (2007) doi:10.1111/j.1610-0387.2007.06538.x
- Conroy DM and Williams TJ. Eotaxin and the attraction of eosinophils to the asthmatic lung. Respir Res 2:150-6 (2001) doi:10.1186/rr52
- Effros RM and Nagaraj H. Asthma: new developments concerning immune mechanisms, diagnosis and treatment. Curr Opin Pulm Med 13:37-43 (2007) doi:10.1097/MCP.0b013e3280108757
- Barnes PJ. Immunology of asthma and chronic obstructive pulmonary disease. Nat Rev Immunol 8:183-92 (2008) doi:10.1038/nri2254
- Holgate ST and Polosa R. Treatment strategies for allergy and asthma. Nat Rev Immunol 8:218-30 (2008) doi:10.1038/nri2262
- Valenta R. The future of antigen-specific immunotherapy of allergy. Nat Rev Immunol 2:446-53 (2002) doi:10.1038/nri824
- Trivedi SG and Lloyd CM. Eosinophils in the pathogenesis of allergic airways disease. Cell Mol Life Sci 64:1269-89 (2007) doi:10.1007/s00018-007-6527-y
- Heinecke JW. Eosinophil-dependent bromination in the pathogenesis of asthma. J Clin Invest 105:1331-2 (2000) doi:10.1172/JCI10072
- PubMed ids linked to this entry: 10719286, 10811837, 11172168, 11477111, 11686879, 12093011, 17133123, 17364144, 17976144, 18274559, 18274560
